Pathway figure: Illustration the effect of fisetin on PI3K/AKT and mTOR pathway
Paper: Modulation of PI3K/AKT/mTOR and apoptosis pathway in colon cancer cells by the plant flavonoid fisetin. Amal Alamoudi, et al. PeerJ. 2025;13(NA). PMC12574586, F7
Possible Homo sapiens genes, matched automatically to the figure's text: KRAS, BAX, BAD, PTEN, MTOR

Caption: Activation is shown with arrowhead lines. Inhibition is indicated with roundhead lines. Dashed lines indicate indirect activation. Red lightning bolt indicate Fisetin’s target
